MNXR143805: RXN-11348.c

Reaction: a nascent peptidoglycan dimer (E. faecium, tetrapeptide) + di-trans,octa-cis-undecaprenyl diphosphate + H(+) = 2 Und-PP-[beta-D-GlcNAc-(1->4)]-MurNAc-L-Ala-gamma-D-iGln-(6-N-beta-D-Asn)-L-Lys-D-Ala
Mass and charge balanced.
Compounds:
- a nascent peptidoglycan dimer (E. faecium, tetrapeptide) (MNXM10538; metacycM:CPD-12308), C135H222N20O45P2, charge -2, SMILES CC(=O)N[C@H]1[C@H](O[C@H]2[C@H](O[C@H](C)C(=O)N[C@@H](C)C(=O)N[C@H](CCC(=O)N[C@@H](CCCCNC(=O)C[C@@H]([NH3+])C(N)=O)C(=O)N[C@H](C)C(=O)[O-])C(N)=O)[C@@H](NC(C)=O)[C@@H](OP(=O)([O-])OP(=O)([O-])OC/C=C(/C)CC/C=C(/C)CC/C=C(/C)CC/C=C(/C)CC/C=C(/C)CC/C=C(/C)CC/C=C(/C)CC/C=C(/C)CC/C=C(\C)CC/C=C(\C)CCC=C(C)C)O[C@@H]2CO)O[C@H](CO)[C@@H](O[C@@H]2O[C@H](CO)[C@@H](O[C@@H]3O[C@H](CO)[C@@H](O)[C@H](O)[C@H]3NC(C)=O)[C@H](O[C@H](C)C(=O)N[C@@H](C)C(=O)N[C@H](CCC(=O)N[C@@H](CCCCNC(=O)C[C@@H]([NH3+])C(N)=O)C(=O)N[C@H](C)C(=O)[O-])C(N)=O)[C@H]2NC(C)=O)[C@@H]1O
- di-trans,octa-cis-undecaprenyl diphosphate (MNXM1364683; chebi:58405), C55H89O7P2, charge -3, SMILES CC(C)=CCC/C(C)=C/CC/C(C)=C/CC/C(C)=C\CC/C(C)=C\CC/C(C)=C\CC/C(C)=C\CC/C(C)=C\CC/C(C)=C\CC/C(C)=C\CC/C(C)=C\COP(=O)([O-])OP(=O)([O-])[O-]
- H(+) (MNXM1; mnx:PROTON), H, charge 1, SMILES [H+]
- Und-PP-[beta-D-GlcNAc-(1->4)]-MurNAc-L-Ala-gamma-D-iGln-(6-N-beta-D-Asn)-L-Lys-D-Ala (MNXM12373; metacycM:CPD-12307), C95H156N10O26P2, charge -2, SMILES CC(=O)N[C@H]1[C@H](O[C@H]2[C@H](O[C@H](C)C(=O)N[C@@H](C)C(=O)N[C@H](CCC(=O)N[C@@H](CCCCNC(=O)C[C@@H]([NH3+])C(N)=O)C(=O)N[C@H](C)C(=O)[O-])C(N)=O)[C@@H](NC(C)=O)[C@@H](OP(=O)([O-])OP(=O)([O-])OC/C=C(/C)CC/C=C(/C)CC/C=C(/C)CC/C=C(/C)CC/C=C(/C)CC/C=C(/C)CC/C=C(/C)CC/C=C(/C)CC/C=C(\C)CC/C=C(\C)CCC=C(C)C)O[C@@H]2CO)O[C@H](CO)[C@@H](O)[C@@H]1O
EC numbers: 2.4.1.129 (Transferred entry: 2.4.99.28)

The same reaction in each source database:
- MetaCyc RXN-11348: 2 Und-PP-[beta-D-GlcNAc-(1->4)]-MurNAc-L-Ala-gamma-D-iGln-(6-N-beta-D-Asn)-L-Lys-D-Ala => H+ + a nascent peptidoglycan dimer (E. faecium, tetrapeptide) + di-trans,octa-cis-undecaprenyl diphosphate
- ModelSEED rxn21659 (RXN-11348.c): 2 N-acetylmuramoyl-L-alanyl-D-isoglutaminyl-N-(beta-D-asparaginyl)-L-lysyl-D-alanine-diphosphoundecaprenyl-N-acetylglucosamine = Bactoprenyl diphosphate + a peptidoglycan dimer (tetrapeptide)
